Pathway figure: Mating in Candida albicans
Paper: Sexual Reproduction of Human Fungal Pathogens. Joseph Heitman, et al. Cold Spring Harb Perspect Med. 2014 Aug;4(8):a019281. PMC4109574, F1

Caption: Mating in Candida albicans. Mating in Candida albians involves both homozygosis from a/α to a/a or α/α, and a switch from the white to opaque phenotype. (A) Homozygosis from a/α to a/a or α/α results in the loss of the a1-α2 corepressor complex, which represses both mating and switching. (B) Attaining mating competence is a two-step process, involving first homozygosis at the mating type locus, and a second phenotypic switch from the white to opaque phenotype. The latter involves a network of inter-regulatory and autoregulatory transcription factors and chromatin modifications, affected by a number of environmental conditions. (C) The cell biology of mating between opaque a/a and α/α cells is similar to that of S. cerevisiae, but involves long conjugation tubes and the formation of an a/a/α/α daughter cell. (D) The pheromone response pathway for mating activation has been conserved in the hemiascomycetes, so that all components, pheromone to the major targeted transcription factor, are orthologs of those components in the S. cerevisiae response pathway.
